Curated chemical-gene interactions, Comparative Toxicogenomics Database
Organism: Manduca sexta

The compound binds to protein:
- GOBP2 (PMID 9219366)

Interactions in context:
- the compound inhibits the reaction [6,11-hexadecadienyl diazoacetate analog binds to GOBP2 protein] (PMID 9219366)

Compound: geraniol (MeSH C007836)
